Biosynthesis of specialized proresolving mediators (SPMs)

Organism: Homo sapiens
Source: Reactome R-HSA-9018678; GO: negative regulation of inflammatory response (GO:0050728)

A host’s normal protective response to tissue injury or pathogenic infection is acute inflammation. The condition of acute inflammation is created by the release of pro-inflammatory lipid mediators such as leukotrienes (LTs) and prostaglandins (PGs) that launch a series of signaling cascades to destroy invading pathogens and to repair damaged tissue (Libby 2007). The potent chemotactic agent leukotriene B4 (LTB4) promotes the recruitment of neutrophils (PMNs) to inflamed tissues, while the prostaglandins E2 and D2 (PGE2 and PGD2) further accelerate the inflammatory process. If left unchecked, the inflammatory response can initiate chronic systemic inflammatory disorders associated with cardiovascular disease, rheumatoid arthritis, periodontal disease, asthma, diabetes, inflammatory bowel disease (IBD), Alzheimer’s disease and age-related macular degeneration (AMD). The specific role by which inflammation contributes to their pathogenesis is not fully understood.
To prevent the onset of chronic inflammation, a lipid mediator class switch is thought to occur from the initial actions of pro-inflammatory lipid mediators to the anti-inflammatory and pro-resolving actions of lipoxins, resolvins, protectins and maresins (collectively called specialized proresolving mediators (SPMs)). Nanopicogram quantities of different lipid mediators are generated at different times during the evolution of the inflammatory response and these mediators coincide with distinct cellular events. The class switch activates leukocyte translational regulation of the enzymes required to produce pro-resolving lipid mediators (Levy et al. 2001). Each family of these PSMs exert specialized actions, including blocking neutrophil recruitment, promoting the recruitment and activation of monocytes, as well as mediating the nonphlogistic phagocytosis and lymphatic clearance of apoptotic neutrophils by activated macrophages (ie without inducing inflammation) and mediating tissue regeneration. Eventually, through the combined actions of these mediators, the resolution of inflammation is completed and homeostasis is reached (Serhan 2010, Bannenberg & Serhan 2010, Freire & Van Dyke 2013, Serhan et al. 2014).
SPMs are derived from polyunsaturated fatty acids (PUFAs) (Molfino et al. 2017). PUFAs of the ω-3 series are essential nutrients since they cannot be produced by humans (Duvall & Levy 2016) and are primarily found in dietary fish oils (Calder 2013) and in plants (Baker et al. 2016). The ω-3 PUFAs eicosapentaenoic acid (EPA), docosahexaenoic acid (DHA) and docosapentaenoic acid (DPAn-3) circulate in the bloodstream after dietary intake and are easily incorporated into cellular membranes in a time- and dose-dependent manner (Calder 2009), as well as being present in inflammatory exudates (Kasuga et al. 2008). They can be mobilised by phospholipase A2 from cellular membranes on injury or infection when they are converted to exudate SPMs (Serhan et al. 2002) to interact with local immune cells (Kasuga et al. 2008). EPA is the source for E-series resolvins while DHA is the source for D-series resolvins, protectins, maresins and sulfido conjugates in tissue regeneration mediators (Serhan et al. 2017). The ω-6 fatty acid arachidonic acid (AA) is the source for lipoxins. ω-3 or ω-6 PUFA docosapentaenoic acids (DPAn-3 and DPAn-6) are the sources of DPA-derived resolvins, protectins and maresins (Vik et al. 2017). Aspirin can also trigger the production of epimeric SPMs via acetylated PTGS2 (prostaglandin G/H synthase, COX2) (Serhan & Chiang 2002). Combinations of oxidation, reduction and hydrolysis can generate numerous SPMs. Electrophilic oxo-derivatives of ω-3 PUFAs are a class of oxidised derivatives that are generated in macrophages and neutrophils by the actions of 5-lipoxygenase, cyclooxygenase-2 and acetylated cyclooxygenase-2, followed by dehydrogenation. Being electrophilic, oxo-derivative SPMs reversibly bind to nucleophilic residues on target proteins, triggering the activation of cytoprotective pathways (Cipollina 2015). The pathways in this section describe the biosynthesis of these SPMs.
References, PMID: 26546247, 19455748, 18240538, 12391014, 25359497, 27496755, 19050288, 23668691, 12806051, 11429545, 23931059, 20813960, 28694914, 20708099, 28802833, 26339618, 28408222

Part of: Metabolism of lipids
Contains the pathways:
- Biosynthesis of DHA-derived SPMs
- Biosynthesis of EPA-derived SPMs
- Biosynthesis of Lipoxins (LX)
- Biosynthesis of DPA-derived SPMs
- Biosynthesis of electrophilic ω-3 PUFA oxo-derivatives

Participating genes (sub-pathways included) (19): ALOX12, ALOX15, ALOX5, ALOX5AP, CYP1A1, CYP1A2, CYP2C8, CYP2C9, CYP2D6, CYP2E1, CYP3A4, EPHX2, GPX4, GSTM4, HPGD, LTA4H, LTC4S, PTGR1, PTGS2